Reaction: H2O + 5'-Deoxy-5'-(methylthio)adenosine <-> NH3 + 5'-Methylthioinosine (SABIO-RK)

Plasmodium falciparum: adenosine deaminase (EC 3.5.4.4), ADA (Q8IJA9). Source: Crystal structure of Plasmodium falciparum adenosine deaminase reveals a novel binding pocket for inosine (PMID 31002765).
  5'-Deoxy-5'-(methylthio)adenosine + H2O => 5'-Methylthioinosine + NH3; cofactor Zn2+; recombinant; kcat/Km(5'-Deoxy-5'-(methylthio)adenosine) 4.5e+05 M^-1 s^-1, kcat 13.92 ± 0.72 s^-1, concentration(5'-Deoxy-5'-(methylthio)adenosine) 5e-06 to 0.00015 M, Km(5'-Deoxy-5'-(methylthio)adenosine) 3.06e-05 ± 3.99e-06 M
  H2O + 5'-Deoxy-5'-(methylthio)adenosine => NH3 + 5'-Methylthioinosine; cofactor Zn2+
  5'-Deoxy-5'-(methylthio)adenosine + H2O => 5'-Methylthioinosine + NH3; cofactor Zn2+
  5'-Deoxy-5'-(methylthio)adenosine + H2O => NH3 + 5'-Methylthioinosine; cofactor Zn2+
Thermotoga maritima: S-methyl-5'-thioadenosine deaminase (EC 3.5.4.31), mtaD (Q9X034). Source: Structure-based activity prediction for an enzyme of unknown function (PMID 17603473).
  H2O + 5'-Deoxy-5'-(methylthio)adenosine => 5'-Methylthioinosine + NH3; rate law Michaelis-Menten; recombinant; pH 8, 30 °C; kcat/Km(5'-Deoxy-5'-(methylthio)adenosine) 1.4e+05 M^-1 s^-1, kcat 7.2 ± 0.2 s^-1, Km(5'-Deoxy-5'-(methylthio)adenosine) 4.4e-05 ± 4e-06 M